Pathway: L-histidine biosynthesis
Organism: Chromobacterium violaceum (strain ATCC 12472 / DSM 30191 / JCM 1249 / CCUG 213 / NBRC 12614 / NCIMB 9131 / NCTC 9757 / MK)

Class: Amino-acid biosynthesis

Sub-pathway: L-histidine from 5-phospho-alpha-D-ribose 1-diphosphate
Step 1 of 9: ATP phosphoribosyltransferase, gene hisG (CV_0610), UniProt Q7P0F7, EC 2.4.2.17
  1-(5-phospho-beta-D-ribosyl)-ATP + diphosphate = 5-phospho-alpha-D-ribose 1-diphosphate + ATP [RHEA:18473]
  Location: Cytoplasm
  Evidence for the pathway: by sequence model
Step 1 of 9: ATP phosphoribosyltransferase regulatory subunit, gene hisZ (CV_3529), UniProt Q7NS97
  Location: Cytoplasm
  Function: Required for the first step of histidine biosynthesis. May allow the feedback regulation of ATP phosphoribosyltransferase activity by histidine.
  Evidence for the pathway: by sequence model
Step 2 of 9: Phosphoribosyl-ATP pyrophosphatase, gene hisE (CV_0621), UniProt Q7P0E6, EC 3.6.1.31
  1-(5-phospho-beta-D-ribosyl)-ATP + H2O = 1-(5-phospho-beta-D-ribosyl)-5'-AMP + diphosphate + H(+) [RHEA:22828]
  Location: Cytoplasm
  Evidence for the pathway: by sequence model
Step 3 of 9: Phosphoribosyl-AMP cyclohydrolase, gene hisI (CV_0620), UniProt Q7P0E7, EC 3.5.4.19
  1-(5-phospho-beta-D-ribosyl)-5'-AMP + H2O = 1-(5-phospho-beta-D-ribosyl)-5-[(5-phospho-beta-D-ribosylamino)methylideneamino]imidazole-4-carboxamide [RHEA:20049]
  Cofactors: Mg(2+), Zn(2+)
  Location: Cytoplasm
  Evidence for the pathway: by sequence model
Step 4 of 9: 1-(5-phosphoribosyl)-5-[(5-phosphoribosylamino)methylideneamino] imidazole-4-carboxamide isomerase, gene hisA (CV_0617), UniProt Q7P0F0, EC 5.3.1.16
  1-(5-phospho-beta-D-ribosyl)-5-[(5-phospho-beta-D-ribosylamino)methylideneamino]imidazole-4-carboxamide = 5-[(5-phospho-1-deoxy-D-ribulos-1-ylimino)methylamino]-1-(5-phospho-beta-D-ribosyl)imidazole-4-carboxamide [RHEA:15469]
  Location: Cytoplasm
  Evidence for the pathway: by sequence model
Step 5 of 9: Imidazole glycerol phosphate synthase subunit HisF, gene hisF (CV_0618), UniProt Q7P0E9, EC 4.3.2.10
  5-[(5-phospho-1-deoxy-D-ribulos-1-ylimino)methylamino]-1-(5-phospho-beta-D-ribosyl)imidazole-4-carboxamide + L-glutamine = D-erythro-1-(imidazol-4-yl)glycerol 3-phosphate + 5-amino-1-(5-phospho-beta-D-ribosyl)imidazole-4-carboxamide + L-glutamate + H(+) [RHEA:24793]
  Location: Cytoplasm
  Evidence for the pathway: by sequence model
Step 5 of 9: Imidazole glycerol phosphate synthase subunit HisH, gene hisH (CV_0616), UniProt Q7P0F1, EC 4.3.2.10, 3.5.1.2
  5-[(5-phospho-1-deoxy-D-ribulos-1-ylimino)methylamino]-1-(5-phospho-beta-D-ribosyl)imidazole-4-carboxamide + L-glutamine = D-erythro-1-(imidazol-4-yl)glycerol 3-phosphate + 5-amino-1-(5-phospho-beta-D-ribosyl)imidazole-4-carboxamide + L-glutamate + H(+) [RHEA:24793]
  L-glutamine + H2O = L-glutamate + NH4(+) [RHEA:15889]
  Location: Cytoplasm
  Evidence for the pathway: by sequence model
Step 6 of 9: Imidazoleglycerol-phosphate dehydratase, gene hisB (CV_0614), UniProt Q7P0F3, EC 4.2.1.19
  D-erythro-1-(imidazol-4-yl)glycerol 3-phosphate = 3-(imidazol-4-yl)-2-oxopropyl phosphate + H2O [RHEA:11040]
  Location: Cytoplasm
  Evidence for the pathway: by sequence model
Step 7 of 9: Histidinol-phosphate aminotransferase, gene hisC (CV_0613), UniProt Q7P0F4, EC 2.6.1.9
  L-histidinol phosphate + 2-oxoglutarate = 3-(imidazol-4-yl)-2-oxopropyl phosphate + L-glutamate [RHEA:23744]
  Cofactors: pyridoxal 5'-phosphate
  Evidence for the pathway: by sequence model
Step 9 of 9: Histidinol dehydrogenase, gene hisD (CV_0611), UniProt Q7P0F6, EC 1.1.1.23
  L-histidinol + 2 NAD(+) + H2O = L-histidine + 2 NADH + 3 H(+) [RHEA:20641]
  Cofactors: Zn(2+)
  Function: Catalyzes the sequential NAD-dependent oxidations of L-histidinol to L-histidinaldehyde and then to L-histidine.
  Evidence for the pathway: by sequence model
